# Rab3il1 (RAB3A interacting protein-like 1)

Organism: Rattus norvegicus
Source: PhosphoSitePlus regulatory sites

Modified sites with a known effect (2):
- S169 phosphorylation: VITSTPAsPNRELHP | domain Sec2p | function: activity, inhibited | process: cell motility, induced; cytoskeletal reorganization | note: suppresses RAB3IL1 GEF activity;  regulates axonal outgrowth | PMID 28123016
- S180 phosphorylation: ELHPQLLsPTKAGPR | function: activity, inhibited | process: cell motility, induced; cytoskeletal reorganization | note: suppresses RAB3IL1 GEF activity;  regulates axonal outgrowth | PMID 28123016

Protein type: GEF; GEF, Rab
UniProt: Q99NH3
